(R)-Methyl-malonyl-CoA = Succinyl-CoA ( Propanoate metabolism )
Source: INOH, through Pathway Commons. Organism: Homo sapiens.
These relations were computed from reaction records, so a cited paper may support only one of the underlying steps. Where INOH names a whole class, such as kinases, every member is listed, tested or not.

Relations between its molecules:
succinyl-CoA is consumed under control of MMUT.
(R)-methylmalonyl-CoA is consumed under control of MMUT [PMID 1670635, 1970180, 1977311, 2567699, 7909321, 8990001 and 10 more].
succinyl-CoA is used to produce (R)-methylmalonyl-CoA.
(R)-methylmalonyl-CoA is used to produce succinyl-CoA.
MMUT controls production of (R)-methylmalonyl-CoA, succinyl-CoA.

Genes (1): MMUT
Small molecules (2): (R)-methylmalonyl-CoA; succinyl-CoA